IRF-1: pathway-derived functional interactions
Reactome functional interaction network. Organism: Homo sapiens.

IRF-1 is functionally linked, without direction, to [same complex, same reaction] ACTB.
IRF-1 is functionally linked, without direction, to [same complex, shared input] ARID1A, ATF2, GTF2A1, GTF2B, GTF3A, JUN, KAT2B, NR3C1, POLR2, RELA, SMARCC2.
IRF-1 is functionally linked, without direction, to [same complex] NCOA3.